MiR-21 in the Cancers of the Digestive System and Its Potential Role as a Diagnostic, Predictive, and Therapeutic Biomarker
MiR-21 in the Cancers of the Digestive System and Its Potential Role as a Diagnostic, Predictive, and Therapeutic Biomarker. Ha Thi Nguyen, et al. Biology (Basel). 2021 May;10(5):417. PMC8151274, F4

The colorectal cancer pathway and miR-21 target genes. Yellow denotes miR-21-targeted genes according to the miRPath v.2.0.

Text mining of the figure suggests these Homo sapiens genes: ACF, CASP3, CASP9, SMAD4, BAD, APC, DCC, MSH3, MSH6, ANC
Text mining of the figure suggests these Mus musculus genes: Casp3, Casp9, Smad4, am, Bad, Apc, Dcc, Msh3, Msh6
